Penicillin-binding protein 2 (mrdA, b0635, UniProt P0AD65); also called PBP-2

Organism: Escherichia coli K-12 MG1655
EC: 3.4.16.4
Location: Cell inner membrane; Peripheral membrane protein
General function: Involved in penicillin binding
Specific function: Cell wall formation; PBP-2 is responsible for the determination of the rod shape of the cell. Its synthesize cross- linked peptidoglycan from the lipid intermediates

Reactions:
a peptidoglycan dimer (meso-diaminopimelate containing) => D-Alanine + a peptidoglycan with D,D cross-links (meso-diaminopimelate containing)
peptidoglycan D-alanyl-DAP crosslink + Water <=> peptidoglycan tetrapeptide, glycan chain 2 + peptidoglycan tetrapeptide, glycan chain 1
two linked disacharide pentapeptide murein units (uncrosslinked, middle of chain) => D-Alanine + two disacharide linked murein units, pentapeptide crosslinked tetrapeptide (A2pm->D-ala) (middle of chain)
three linked disacharide pentapeptide murein units (uncrosslinked, middle of chain) => 2 D-Alanine + three disacharide linked murein units (pentapeptide crosslinked tetrapeptide (A2pm->D-ala) tetrapeptide corsslinked tetrapeptide (A2pm->D-ala)) (middle of chain)

Metabolites:
D-Alanine; Water

Gene Ontology:
Component: cell part; membrane
Function: binding; drug binding; penicillin binding
Process: aminoglycan metabolic process; carbohydrate metabolic process; cell wall biogenesis; cell wall organization or biogenesis; cellular cell wall organization or biogenesis; cellular component organization or biogenesis; glycosaminoglycan metabolic process; metabolic process; peptidoglycan biosynthetic process; peptidoglycan metabolic process; peptidoglycan-based cell wall biogenesis; polysaccharide metabolic process; primary metabolic process

References:
PMID 3533535, PMID 9278503, PMID 16738553, PMID 2644207, PMID 8905232